Ethylene signaling participates in microtubule reassembly under salt stress: a working model
Ethylene Signaling Modulates Cortical Microtubule Reassembly in Response to Salt Stress. Liru Dou, et al. Plant Physiol. 2018 Mar;176(3):2071-2081. PMC5841701, F6

Ethylene signaling participates in microtubule reassembly under salt stress: a working model. Cortical microtubules initially depolymerize and then recover themselves under salt stress. PHS1-mediated phosphorylation of α-tubulin promotes microtubule depolymerization under salt stress. SPR1 is degraded by the proteasome-mediated protein degradation pathway, which facilitates salt-induced rapid depolymerization of cortical microtubules. Ethylene signaling plays a positive role in microtubule reassembly under salt stress. WDL5, as a downstream effector of ethylene signaling, promotes microtubule reassembly and salt tolerance in plants. In addition, PA binding to MAP65-1 and relocalization of RIC1 favor microtubule reassembly under salt stress. Scale bars = 20 μm.

Candidate Homo sapiens genes, from OCR of the figure and alias matching: RIC1
